MYBPHL (Homo sapiens): relations recorded in Comparative Toxicogenomics Database
Gene-to-gene relations here were derived automatically, often by joining two papers through a shared chemical. They need not mean that one gene acts on the other.

MYBPHL is affected by CGP 52608 [PMID 28238834]; aflatoxin B1 [PMID 30157460]; benzo[a]pyrene [PMID 27901495, 30157460]; benzo[e]pyrene [PMID 30157460]; bis(2-chloroethyl) sulfide [PMID 25102026]; malathion [PMID 37047231]; methapyrilene [PMID 30157460]; sunitinib [PMID 31533062]; triclosan [PMID 30510588]; urethane [PMID 28818685].
MYBPHL is in a complex with RORA.